Reaction: Cholesterol ester (from FULLR2) + 1-Eicosadienoylglycerophosphocholine (Delta 11,14) = cholesterol + phosphatidylcholine(1+)
Not balanced or not checked.

The same reaction in each source database:
- BiGG: Cholesterol ester (from FULLR2) + 1-Eicosadienoylglycerophosphocholine (Delta 11,14) = Chsterol c + Phosphatidylcholine (homo sapiens)

Names: Lecithin-Cholesterol Acyltransferase, Formation of 1-Eicosadienoylglycerophosphocholine (Delta 11, 14)

Source identifiers: BiGG LCAT5e
MetaNetX MNXR159148
